ZC3H12A: pathway-derived functional interactions
Reactome functional interaction network. Organism: Homo sapiens.

- ZC3H12A is acted on by [expression control] SMARCB1, ZEB1.